Kinetic measurements of one enzymatic reaction
Glycine max: xanthine dehydrogenase (EC 1.17.1.4).
  forward direction; rate law Ping Pong; pH 10.7, 25 °C; concentration(NAD+) 0.0005 M, Km(Hypoxanthine) 2.2e-06 M, Km(Hypoxanthine) 0.000131 M
Glycine max: xanthine dehydrogenase (EC 1.17.1.4). Source: Soybean nodule xanthine dehydrogenase: a kinetic study (PMID 6573870).
  forward direction; tissue nodule; rate law Ping Pong; pH 7.5, 25 °C; Km(Hypoxanthine) 5.2e-05 ± 3e-06 M, Km(NAD+) 2e-05 ± 2.5e-06 M, concentration(Hypoxanthine) 0 to 0.0001 M, concentration(NAD+) 0 to 0.0005 M
  forward direction; tissue nodule; rate law Ping Pong; pH 6, 25 °C; concentration(NAD+) 0.0005 M, Km(Hypoxanthine) 7.9e-05 M, Km(Hypoxanthine) 7.9e-05 M
  forward direction; tissue nodule; rate law Ping Pong; pH 7, 25 °C; Km(Hypoxanthine) 5.3e-05 M, concentration(NAD+) 0.0005 M, Km(Hypoxanthine) 5.2e-05 M
  forward direction; tissue nodule; rate law Ping Pong; pH 8, 25 °C; Km(Hypoxanthine) 4.7e-05 M, concentration(NAD+) 0.0005 M, Km(Hypoxanthine) 5.2e-05 M
  forward direction; tissue nodule; rate law Ping Pong; pH 8.9, 25 °C; Km(Hypoxanthine) 7.8e-05 M, Km(Hypoxanthine) 1e-06 M, concentration(NAD+) 0.0005 M
  forward direction; tissue nodule; rate law Ping Pong; pH 9.8, 25 °C; Km(Hypoxanthine) 1.05e-05 M, Km(Hypoxanthine) 8.7e-05 M, concentration(NAD+) 0.0005 M

Reaction: NAD+ + H2O + Hypoxanthine <-> NADH + H+ + Xanthine (SABIO-RK)